N-(2-amino-3-methyl-n-butyl)-3-((bis-4-fluorophenyl)methoxy)tropane
organism not stated, Comparative Toxicogenomics Database, MeSH C534983

Interactions in context:
- SLC6A3 protein binds to N-(2-amino-3-methyl-n-butyl)-3-((bis-4-fluorophenyl)methoxy)tropane (PMID 18425847)
